An enzyme

## Reaction
- Transfer of a beta-galactosyl residue in a beta-(1->4) linkage from UDP-alpha-D-galactose to rhamnosyl residues within the rhamnogalacturonan I backbone.

Name of this enzyme: rhamnogalacturonan I galactosyltransferase
EC 2.4.1.375
Class: Transferases > Glycosyltransferases > Hexosyltransferases
Systematic name: UDP-alpha-D-galactose:[rhamnogalacturonan I]-alpha-L-rhamnosyl beta-1,4-galactosyltransferase (configuration-inverting)

## Comment
- The enzyme, characterized from the plant Vigna angularis (azuki beans), participates in the biosynthesis of rhamnogalacturonan I, one of the components of pectin in plant cell wall. It does not require any metal ions, and prefers substrates with a degree of polymerization larger than 9.

## History
- EC 2.4.1.375 created 2020

## References
- Matsumoto N et al. Rhamnogalacturonan I galactosyltransferase: Detection of enzyme activity and its  hyperactivation. Plant Physiol Biochem 142:173-178 (2019) PMID:31299599
